Organism: Homo sapiens
EC: 2.7.11.1

Function:
Catalytic subunit of a constitutively active serine/threonine-protein kinase complex that phosphorylates a large number of substrates containing acidic residues C-terminal to the phosphorylated serine or threonine. Regulates numerous cellular processes, such as cell cycle progression, apoptosis and transcription, as well as viral infection. May act as a regulatory node which integrates and coordinates numerous signals leading to an appropriate cellular response. During mitosis, functions as a component of the p53/TP53-dependent spindle assembly checkpoint (SAC) that maintains cyclin-B-CDK1 activity and G2 arrest in response to spindle damage. Also required for p53/TP53-mediated apoptosis, phosphorylating 'Ser-392' of p53/TP53 following UV irradiation. Can also negatively regulate apoptosis. Phosphorylates the caspases CASP9 and CASP2 and the apoptotic regulator NOL3. Phosphorylation protects CASP9 from cleavage and activation by CASP8, and inhibits the dimerization of CASP2 and activation of CASP8. Regulates transcription by direct phosphorylation of RNA polymerases I, II, III and IV. Also phosphorylates and regulates numerous transcription factors including NF-kappa-B, STAT1, CREB1, IRF1, IRF2, ATF1, SRF, MAX, JUN, FOS, MYC and MYB. Phosphorylates Hsp90 and its co-chaperones FKBP4 and CDC37, which is essential for chaperone function. Regulates Wnt signaling by phosphorylating CTNNB1 and the transcription factor LEF1. Acts as an ectokinase that phosphorylates several extracellular proteins. During viral infection, phosphorylates various proteins involved in the viral life cycles of EBV, HSV, HBV, HCV, HIV, CMV and HPV. Phosphorylates PML at 'Ser-565' and primes it for ubiquitin-mediated degradation. Plays an important role in the circadian clock function by phosphorylating ARNTL/BMAL1 at 'Ser-90' which is pivotal for its interaction with CLOCK and which controls CLOCK nuclear entry (PubMed:11239457, PubMed:11704824, PubMed:16193064, PubMed:19188443, PubMed:20625391, PubMed:22406621). Phosphorylates CCAR2 at 'Thr-454' in gastric carcinoma tissue (PubMed:24962073).

Enzyme or complex: Casein kinase II subunit alpha (CSNK2A1) (Casein kinase II subunit alpha, CSNK2A1, UniProt P68400)